# selenate reductase (quinol) subunit C
KEGG ortholog K27876
Symbol: srdC
EC: 1.97.1.14

Reactions catalysed
* p-Benzoquinone + Selenite + H2O + 2 H+ <=> Hydroquinone + Selenate (R13388)

Pathways
* Selenocompound metabolism (map00450)

Functional classification
* Enzymes > 1. Oxidoreductases > 1.97  Other oxidoreductases > 1.97.1  Sole sub-subclass for oxidoreductases that do not belong in the other subclasses > 1.97.1.14  selenate reductase (quinol)

Cross-references
* COG: COG5557

References
* Kuroda M et al. Molecular cloning and characterization of the srdBCA operon, encoding the respiratory selenate reductase complex, from the selenate-reducing bacterium Bacillus selenatarsenatis SF-1. J Bacteriol 193:2141-8 (2011) doi:10.1128/JB.01197-10
